2-(4-morpholinyl)-8-phenyl-4H-1-benzopyran-4-one (part 3 of 3)
Rattus norvegicus, Comparative Toxicogenomics Database, MeSH C085911

- 2-(4-morpholinyl)-8-phenyl-4H-1-benzopyran-4-one inhibits the reaction [trigonelline inhibits the reaction [[Oxygen deficiency co-treated with Glucose deficiency] results in decreased activation of protein kinase B activity]], in Hippocampus, Neurons, Cells, Cultured (PMID 31935362)
- 2-(4-morpholinyl)-8-phenyl-4H-1-benzopyran-4-one results in decreased activation of protein kinase B activity, in Hepatic Stellate Cells, Cell Line (PMID 27363783)
- 2-(4-morpholinyl)-8-phenyl-4H-1-benzopyran-4-one results in decreased activation of protein kinase B activity, in Pancreas, Pancreatic Stellate Cells, Cells, Cultured (PMID 30611790)
- 2-(4-morpholinyl)-8-phenyl-4H-1-benzopyran-4-one results in decreased activation of protein kinase B activity, in Myocytes, Cardiac, Cell Line (PMID 29353218)
- 2-(4-morpholinyl)-8-phenyl-4H-1-benzopyran-4-one results in decreased activation of protein kinase B activity, in Insulin-Secreting Cells, Cell Line, Tumor (PMID 34455488)
- 2-(4-morpholinyl)-8-phenyl-4H-1-benzopyran-4-one results in decreased activation of protein kinase B activity, in Liver, Epithelial Cells, Cell Line (PMID 34283317)
- Phosphocreatine inhibits the reaction [2-(4-morpholinyl)-8-phenyl-4H-1-benzopyran-4-one results in decreased activation of protein kinase B activity], in Insulin-Secreting Cells, Cell Line, Tumor (PMID 34455488)
- [2-(2-amino-3-methoxyphenyl)-4H-1-benzopyran-4-one co-treated with 2-(4-morpholinyl)-8-phenyl-4H-1-benzopyran-4-one] results in increased apoptotic process, in Brain, Cells, Cultured (PMID 16952276)
- [2-(2-chloro-4-iodophenylamino)-N-cyclopropylmethoxy-3,4-difluorobenzamide co-treated with 2-(4-morpholinyl)-8-phenyl-4H-1-benzopyran-4-one] results in increased apoptotic process, in Brain, Cells, Cultured (PMID 16952276)
- 2-(4-morpholinyl)-8-phenyl-4H-1-benzopyran-4-one affects the reaction [[gastrodin co-treated with rhyncophylline] inhibits the reaction [1-Methyl-4-phenylpyridinium results in increased apoptotic process]], in PC12 Cells (PMID 33645131)
- [2-(4-morpholinyl)-8-phenyl-4H-1-benzopyran-4-one co-treated with 2-(2-amino-3-methoxyphenyl)-4H-1-benzopyran-4-one] inhibits the reaction [IGF1 protein inhibits the reaction [decabromobiphenyl ether results in increased apoptotic process]], in Hippocampus, Neural Stem Cells, Cells, Cultured (PMID 34632857)
- 2-(4-morpholinyl)-8-phenyl-4H-1-benzopyran-4-one inhibits the reaction [8-(4-chloro-phenylthio)-2'-O-methyladenosine-3'-5'-cyclic monophosphate inhibits the reaction [Nitroprusside results in increased apoptotic process]], in Embryo, Mammalian, Heart, Cell Line (PMID 18276108)
- 2-(4-morpholinyl)-8-phenyl-4H-1-benzopyran-4-one inhibits the reaction [Carnitine results in decreased apoptotic process], in Myocytes, Cardiac (PMID 29186614)
- 2-(4-morpholinyl)-8-phenyl-4H-1-benzopyran-4-one inhibits the reaction [Cilomilast inhibits the reaction [Nitroprusside results in increased apoptotic process]], in Embryo, Mammalian, Heart, Cell Line (PMID 18276108)
- 2-(4-morpholinyl)-8-phenyl-4H-1-benzopyran-4-one inhibits the reaction [deuterohemin-alanyl-histidyl-threonyl-valyl-glutamyl-lysine inhibits the reaction [Glucose results in increased apoptotic process]], in Pancreas, Cell Line (PMID 24946264)
- 2-(4-morpholinyl)-8-phenyl-4H-1-benzopyran-4-one inhibits the reaction [EPO protein inhibits the reaction [APP protein alternative form results in increased apoptotic process]], in PC12 Cells (PMID 19268480)
- 2-(4-morpholinyl)-8-phenyl-4H-1-benzopyran-4-one inhibits the reaction [Erythropoietin inhibits the reaction [Doxorubicin results in increased apoptotic process]], in Heart Ventricles, Muscle Cells (PMID 17250809)
- 2-(4-morpholinyl)-8-phenyl-4H-1-benzopyran-4-one inhibits the reaction [ginsenoside Rg1 inhibits the reaction [Lipopolysaccharides results in increased apoptotic process]], in Myocytes, Cardiac, Cell Line (PMID 34859534)
- 2-(4-morpholinyl)-8-phenyl-4H-1-benzopyran-4-one inhibits the reaction [Hydrogen Peroxide results in increased apoptotic process], in Myoblasts, Cardiac, Cell Line (PMID 35901927)
- 2-(4-morpholinyl)-8-phenyl-4H-1-benzopyran-4-one inhibits the reaction [IGF1 protein inhibits the reaction [decabromobiphenyl ether results in increased apoptotic process]], in Hippocampus, Neural Stem Cells, Cells, Cultured (PMID 34632857)
- 2-(4-morpholinyl)-8-phenyl-4H-1-benzopyran-4-one inhibits the reaction [IGF1 protein inhibits the reaction [Potassium deficiency results in increased apoptotic process]], in Cerebellar Cortex, Neurons (PMID 11750908)
- 2-(4-morpholinyl)-8-phenyl-4H-1-benzopyran-4-one inhibits the reaction [IGF1 protein inhibits the reaction [Staurosporine results in increased apoptotic process]], in Leydig Cells (PMID 19406941)
- 2-(4-morpholinyl)-8-phenyl-4H-1-benzopyran-4-one inhibits the reaction [Lovastatin results in decreased apoptotic process], in Neurons, Cells, Cultured (PMID 19741129)
- 2-(4-morpholinyl)-8-phenyl-4H-1-benzopyran-4-one inhibits the reaction [Minocycline results in decreased apoptotic process], in Cerebellum, Neurons, Cells, Cultured (PMID 15569265)
- 2-(4-morpholinyl)-8-phenyl-4H-1-benzopyran-4-one inhibits the reaction [morroniside inhibits the reaction [Hydrogen Peroxide results in increased apoptotic process]], in Granulosa Cells, Cells, Cultured (PMID 32954801)
- 2-(4-morpholinyl)-8-phenyl-4H-1-benzopyran-4-one inhibits the reaction [MT2A protein inhibits the reaction [Tunicamycin results in increased apoptotic process]], in Heart, Cell Line (PMID 24680926)
- 2-(4-morpholinyl)-8-phenyl-4H-1-benzopyran-4-one inhibits the reaction [Resveratrol inhibits the reaction [Cadmium Chloride results in increased apoptotic process]], in Hippocampus, Neurons, Cells, Cultured (PMID 31433112)
- 2-(4-morpholinyl)-8-phenyl-4H-1-benzopyran-4-one inhibits the reaction [Resveratrol inhibits the reaction [Glucose results in increased apoptotic process]], in PC12 Cells (PMID 25471227)
- 2-(4-morpholinyl)-8-phenyl-4H-1-benzopyran-4-one inhibits the reaction [rhodioloside inhibits the reaction [Colistin results in increased apoptotic process]], in Schwann Cells, Cell Line, Transformed (PMID 28465020)
- 2-(4-morpholinyl)-8-phenyl-4H-1-benzopyran-4-one inhibits the reaction [Roflumilast inhibits the reaction [Nitroprusside results in increased apoptotic process]], in Embryo, Mammalian, Heart, Cell Line (PMID 18276108)
- 2-(4-morpholinyl)-8-phenyl-4H-1-benzopyran-4-one inhibits the reaction [Roflumilast inhibits the reaction [Nitroprusside results in increased apoptotic process]], in Myocytes, Cardiac, Cell Line (PMID 18276108)
- 2-(4-morpholinyl)-8-phenyl-4H-1-benzopyran-4-one inhibits the reaction [Rolipram inhibits the reaction [Nitroprusside results in increased apoptotic process]], in Embryo, Mammalian, Heart, Cell Line (PMID 18276108)
- 2-(4-morpholinyl)-8-phenyl-4H-1-benzopyran-4-one inhibits the reaction [Rolipram inhibits the reaction [Nitroprusside results in increased apoptotic process]], in Myocytes, Cardiac, Cell Line (PMID 18276108)
- 2-(4-morpholinyl)-8-phenyl-4H-1-benzopyran-4-one inhibits the reaction [soybean oil, phospholipid emulsion inhibits the reaction [Amlodipine results in increased apoptotic process]], in Heart, Myoblasts, Cell Line (PMID 33030052)
- 2-(4-morpholinyl)-8-phenyl-4H-1-benzopyran-4-one inhibits the reaction [tanshinone inhibits the reaction [IGF2 protein mutant form results in increased apoptotic process]], in Myoblasts, Cardiac, Cell Line (PMID 34655285)
- 2-(4-morpholinyl)-8-phenyl-4H-1-benzopyran-4-one promotes the reaction [Tunicamycin results in increased apoptotic process], in Heart, Cell Line (PMID 24680926)
- 2-(4-morpholinyl)-8-phenyl-4H-1-benzopyran-4-one results in increased apoptotic process, in Fibroblasts, Cell Line (PMID 8710373)
- 2-(4-morpholinyl)-8-phenyl-4H-1-benzopyran-4-one inhibits the reaction [5-aminoisoquinolinone inhibits the reaction [Hydrogen Peroxide results in increased cell death]], in Myocytes, Cardiac, Cell Line (PMID 23352507)
- [2-(4-morpholinyl)-8-phenyl-4H-1-benzopyran-4-one inhibits the reaction [Cadmium results in increased phosphorylation of AKT1 protein]] which results in increased cell death, in Kidney Tubules, Proximal, Cell Line (PMID 27658547)
- 2-(4-morpholinyl)-8-phenyl-4H-1-benzopyran-4-one inhibits the reaction [sodium bisulfide inhibits the reaction [1-Methyl-4-phenylpyridinium results in increased cell death]], in PC12 Cells (PMID 21800153)
- 2-(4-morpholinyl)-8-phenyl-4H-1-benzopyran-4-one promotes the reaction [Cadmium results in increased cell death], in Kidney Tubules, Proximal, Cell Line (PMID 27658547)
- 2-(4-morpholinyl)-8-phenyl-4H-1-benzopyran-4-one promotes the reaction [Gentamicins results in increased cell death], in Cochlea, Hair Cells, Auditory, Cells, Cultured (PMID 17053865)
- 2-(4-morpholinyl)-8-phenyl-4H-1-benzopyran-4-one promotes the reaction [manganese chloride results in decreased cell growth], in Neuroglia, Cell Line, Tumor (PMID 30040983)
- 2-(4-morpholinyl)-8-phenyl-4H-1-benzopyran-4-one inhibits the reaction [5-aminoisoquinolinone inhibits the reaction [Hydrogen Peroxide results in decreased cell population proliferation]], in Myocytes, Cardiac, Cell Line (PMID 23352507)
- [2-(4-morpholinyl)-8-phenyl-4H-1-benzopyran-4-one inhibits the reaction [Cadmium results in increased phosphorylation of AKT1 protein]] which results in decreased cell population proliferation, in Kidney Tubules, Proximal, Cell Line (PMID 27658547)
- 2-(4-morpholinyl)-8-phenyl-4H-1-benzopyran-4-one inhibits the reaction [deuterohemin-alanyl-histidyl-threonyl-valyl-glutamyl-lysine results in increased cell population proliferation], in Pancreas, Cell Line (PMID 24946264)
- 2-(4-morpholinyl)-8-phenyl-4H-1-benzopyran-4-one inhibits the reaction [FGF7 protein results in increased cell population proliferation], in Respiratory Mucosa, Epithelial Cells (PMID 14742297)
- 2-(4-morpholinyl)-8-phenyl-4H-1-benzopyran-4-one inhibits the reaction [fisetin inhibits the reaction [cobaltous chloride results in decreased cell population proliferation]], in PC12 Cells (PMID 25428606)
- 2-(4-morpholinyl)-8-phenyl-4H-1-benzopyran-4-one inhibits the reaction [ginsenoside Rg2 inhibits the reaction [APP protein modified form results in decreased cell population proliferation]], in PC12 Cells (PMID 28756148)
- 2-(4-morpholinyl)-8-phenyl-4H-1-benzopyran-4-one inhibits the reaction [gypenoside analog inhibits the reaction [APP protein alternative form results in decreased cell population proliferation]], in PC12 Cells (PMID 24726523)
- 2-(4-morpholinyl)-8-phenyl-4H-1-benzopyran-4-one inhibits the reaction [naringin inhibits the reaction [[Oxygen deficiency co-treated with Oxygen] results in decreased cell population proliferation]], in Heart, Myoblasts, Cell Line (PMID 25773745)
- 2-(4-morpholinyl)-8-phenyl-4H-1-benzopyran-4-one inhibits the reaction [Phytoestrogens inhibits the reaction [APP protein alternative form results in decreased cell population proliferation]], in PC12 Cells (PMID 24726523)
- 2-(4-morpholinyl)-8-phenyl-4H-1-benzopyran-4-one inhibits the reaction [Quercetin inhibits the reaction [Hydrogen Peroxide results in decreased cell population proliferation]], in Myoblasts, Cardiac, Cell Line (PMID 17045724)
- 2-(4-morpholinyl)-8-phenyl-4H-1-benzopyran-4-one inhibits the reaction [soybean oil, phospholipid emulsion inhibits the reaction [Amlodipine results in decreased cell population proliferation]], in Heart, Myoblasts, Cell Line (PMID 33030052)
- 2-(4-morpholinyl)-8-phenyl-4H-1-benzopyran-4-one inhibits the reaction [Tetrachlorodibenzodioxin results in increased cell population proliferation], in Microglia, Cell Line, Transformed (PMID 24231000)
- 2-(4-morpholinyl)-8-phenyl-4H-1-benzopyran-4-one promotes the reaction [APP protein modified form results in decreased cell population proliferation], in PC12 Cells (PMID 28756148)
- 2-(4-morpholinyl)-8-phenyl-4H-1-benzopyran-4-one promotes the reaction [Cadmium results in decreased cell population proliferation], in Kidney Tubules, Proximal, Cell Line (PMID 27658547)
- 2-(4-morpholinyl)-8-phenyl-4H-1-benzopyran-4-one inhibits the reaction [ginsenoside Rg1 inhibits the reaction [[Lipopolysaccharides affects cellular calcium ion homeostasis] which results in increased abundance of Calcium]], in Myocytes, Cardiac, Cell Line, Mitochondria (PMID 34859534)
- 2-(4-morpholinyl)-8-phenyl-4H-1-benzopyran-4-one inhibits the reaction [ginsenoside Rg2 inhibits the reaction [APP protein modified form affects cellular calcium ion homeostasis]], in PC12 Cells (PMID 28756148)
- 2-(4-morpholinyl)-8-phenyl-4H-1-benzopyran-4-one promotes the reaction [APP protein modified form affects cellular calcium ion homeostasis], in PC12 Cells (PMID 28756148)
- [2-(4-morpholinyl)-8-phenyl-4H-1-benzopyran-4-one co-treated with 2-(2-amino-3-methoxyphenyl)-4H-1-benzopyran-4-one] inhibits the reaction [IGF1 protein inhibits the reaction [decabromobiphenyl ether results in decreased cellular metabolic process]], in Hippocampus, Neural Stem Cells, Cells, Cultured (PMID 34632857)
- 2-(4-morpholinyl)-8-phenyl-4H-1-benzopyran-4-one inhibits the reaction [[alpha-Amino-3-hydroxy-5-methyl-4-isoxazolepropionic Acid co-treated with aniracetam] inhibits the reaction [Glutamic Acid results in decreased cellular metabolic process]], in Cerebellum, Neurons, Cells, Cultured (PMID 15287886)
- 2-(4-morpholinyl)-8-phenyl-4H-1-benzopyran-4-one inhibits the reaction [Emulsions inhibits the reaction [Bupivacaine results in decreased cellular metabolic process]], in Myoblasts, Cardiac, Cell Line (PMID 35135371)
- 2-(4-morpholinyl)-8-phenyl-4H-1-benzopyran-4-one inhibits the reaction [Honghua extract, Carthamus tinctorius inhibits the reaction [Lipopolysaccharides results in decreased cellular metabolic process]], in Embryo, Mammalian, Heart, Myoblasts, Cell Line (PMID 31486215)
- 2-(4-morpholinyl)-8-phenyl-4H-1-benzopyran-4-one inhibits the reaction [IGF1 protein inhibits the reaction [decabromobiphenyl ether results in decreased cellular metabolic process]], in Hippocampus, Neural Stem Cells, Cells, Cultured (PMID 34632857)
- 2-(4-morpholinyl)-8-phenyl-4H-1-benzopyran-4-one inhibits the reaction [morroniside inhibits the reaction [Hydrogen Peroxide results in decreased cellular metabolic process]], in Granulosa Cells, Cells, Cultured (PMID 32954801)
- 2-(4-morpholinyl)-8-phenyl-4H-1-benzopyran-4-one inhibits the reaction [Resveratrol inhibits the reaction [Cadmium Chloride results in decreased cellular metabolic process]], in Hippocampus, Neurons, Cells, Cultured (PMID 31433112)
- 2-(4-morpholinyl)-8-phenyl-4H-1-benzopyran-4-one inhibits the reaction [soybean oil, phospholipid emulsion inhibits the reaction [Amlodipine results in decreased cellular metabolic process]], in Heart, Myoblasts, Cell Line (PMID 33030052)
- 2-(4-morpholinyl)-8-phenyl-4H-1-benzopyran-4-one results in decreased cellular metabolic process, in Myoblasts, Cardiac, Cell Line (PMID 35135371)
- 2-(4-morpholinyl)-8-phenyl-4H-1-benzopyran-4-one inhibits the reaction [morroniside inhibits the reaction [[Hydrogen Peroxide results in increased detection of oxidative stress] which results in increased abundance of Reactive Oxygen Species]], in Granulosa Cells, Cells, Cultured (PMID 32954801)
- 2-(4-morpholinyl)-8-phenyl-4H-1-benzopyran-4-one inhibits the reaction [3,4-Dihydroxyphenylacetic Acid inhibits the reaction [Glucose results in increased gluconeogenesis]], in Kidney Tubules, Proximal, Cell Line (PMID 29981789)
- 2-(4-morpholinyl)-8-phenyl-4H-1-benzopyran-4-one inhibits the reaction [Catechin inhibits the reaction [Glucose results in increased gluconeogenesis]], in Kidney Tubules, Proximal, Cell Line (PMID 29981789)
- 2-(4-morpholinyl)-8-phenyl-4H-1-benzopyran-4-one inhibits the reaction [Resveratrol inhibits the reaction [[Cadmium Chloride affects glutathione biosynthetic process] which results in decreased abundance of Glutathione]], in Hippocampus, Neurons, Cells, Cultured (PMID 31433112)
- 2-(4-morpholinyl)-8-phenyl-4H-1-benzopyran-4-one inhibits the reaction [[Sodium Chloride deficiency results in increased hypotonic response] which results in increased secretion of Taurine], in Hippocampus (PMID 11512036)
- 2-(4-morpholinyl)-8-phenyl-4H-1-benzopyran-4-one inhibits the reaction [peiminine inhibits the reaction [Particulate Matter results in decreased membrane organization]], in Lung, Macrophages, Cell Membrane (PMID 36898572)
- 2-(4-morpholinyl)-8-phenyl-4H-1-benzopyran-4-one inhibits the reaction [peiminine inhibits the reaction [Particulate Matter results in decreased mitochondrion organization]], in Lung, Macrophages, Mitochondria (PMID 36898572)
- 2-(4-morpholinyl)-8-phenyl-4H-1-benzopyran-4-one inhibits the reaction [TRH protein results in increased monoatomic ion channel activity], in Paraventricular Hypothalamic Nucleus, Neurons (PMID 26470810)
- 2-(4-morpholinyl)-8-phenyl-4H-1-benzopyran-4-one inhibits the reaction [saikosaponin D results in increased negative regulation of autophagy], in Pancreas, Pancreatic Stellate Cells, Cells, Cultured (PMID 30611790)
- 2-(4-morpholinyl)-8-phenyl-4H-1-benzopyran-4-one inhibits the reaction [Memantine analog inhibits the reaction [Glutamic Acid results in increased negative regulation of cell population proliferation]], in Cerebellum, Neurons, Cells, Cultured (PMID 32092300)
- 2-(4-morpholinyl)-8-phenyl-4H-1-benzopyran-4-one inhibits the reaction [Memantine inhibits the reaction [Glutamic Acid results in increased negative regulation of cell population proliferation]], in Cerebellum, Neurons, Cells, Cultured (PMID 32092300)
- 2-(4-morpholinyl)-8-phenyl-4H-1-benzopyran-4-one inhibits the reaction [Nicotine inhibits the reaction [1-Methyl-4-phenylpyridinium results in increased negative regulation of cell population proliferation]], in PC12 Cells (PMID 28082123)
- 2-(4-morpholinyl)-8-phenyl-4H-1-benzopyran-4-one inhibits the reaction [trigonelline inhibits the reaction [[Oxygen deficiency co-treated with Glucose deficiency] results in increased negative regulation of cell population proliferation]], in Hippocampus, Neurons, Cells, Cultured (PMID 31935362)
- 2-(4-morpholinyl)-8-phenyl-4H-1-benzopyran-4-one inhibits the reaction [saikosaponin D results in increased negative regulation of collagen biosynthetic process], in Pancreas, Pancreatic Stellate Cells, Cells, Cultured (PMID 30611790)
- 2-(4-morpholinyl)-8-phenyl-4H-1-benzopyran-4-one inhibits the reaction [[Polyribonucleotides results in decreased expression of MIR141 mRNA] inhibits the reaction [Palmitic Acid results in increased negative regulation of mitochondrial membrane potential]], in Myocytes, Cardiac, Cell Line (PMID 34897970)
- 2-(4-morpholinyl)-8-phenyl-4H-1-benzopyran-4-one affects the reaction [[gastrodin co-treated with rhyncophylline] inhibits the reaction [1-Methyl-4-phenylpyridinium results in increased negative regulation of mitotic cell cycle]], in PC12 Cells (PMID 33645131)
- 2-(4-morpholinyl)-8-phenyl-4H-1-benzopyran-4-one inhibits the reaction [Resveratrol affects negative regulation of neuron apoptotic process], in Neurons (PMID 24602480)
- 2-(4-morpholinyl)-8-phenyl-4H-1-benzopyran-4-one inhibits the reaction [trigonelline inhibits the reaction [[Oxygen deficiency co-treated with Glucose deficiency] results in increased negative regulation of phosphatidylinositol 3-kinase activity]], in Hippocampus, Neurons, Cells, Cultured (PMID 31935362)
- 2-(4-morpholinyl)-8-phenyl-4H-1-benzopyran-4-one results in increased negative regulation of phosphatidylinositol 3-kinase activity, in Liver, Epithelial Cells, Cell Line (PMID 34283317)
- 2-(4-morpholinyl)-8-phenyl-4H-1-benzopyran-4-one results in increased negative regulation of protein kinase B signaling, in Myocytes, Cardiac, Cell Line (PMID 34897970)
- 2-(4-morpholinyl)-8-phenyl-4H-1-benzopyran-4-one inhibits the reaction [sulforaphane results in increased negative regulation of protein localization to nucleus], in Myocytes, Cardiac, Cell Line (PMID 29353218)
- 2-(4-morpholinyl)-8-phenyl-4H-1-benzopyran-4-one inhibits the reaction [[sulforaphane results in increased negative regulation of protein localization to nucleus] which affects the localization of FYN protein], in Myocytes, Cardiac, Cell Line (PMID 29353218)
- [2-(2-amino-3-methoxyphenyl)-4H-1-benzopyran-4-one co-treated with 2-(4-morpholinyl)-8-phenyl-4H-1-benzopyran-4-one] inhibits the reaction [IGF1 protein inhibits the reaction [[decabromobiphenyl ether results in decreased neurogenesis] which results in decreased expression of RBFOX3 protein]], in Hippocampus, Neural Stem Cells, Cells, Cultured (PMID 34632857)
- 2-(4-morpholinyl)-8-phenyl-4H-1-benzopyran-4-one inhibits the reaction [IGF1 protein inhibits the reaction [[decabromobiphenyl ether results in decreased neurogenesis] which results in decreased expression of RBFOX3 protein]], in Hippocampus, Neural Stem Cells, Cells, Cultured (PMID 34632857)
- 2-(4-morpholinyl)-8-phenyl-4H-1-benzopyran-4-one inhibits the reaction [Doxycycline results in increased neuron projection development], in PC12 Cells (PMID 33798505)
- 2-(4-morpholinyl)-8-phenyl-4H-1-benzopyran-4-one inhibits the reaction [NGF protein results in increased neuron projection development], in PC12 Cells (PMID 33798505)
- 2-(4-morpholinyl)-8-phenyl-4H-1-benzopyran-4-one inhibits the reaction [[Mevinphos affects nitric oxide metabolic process] which results in increased abundance of 3-nitrotyrosine], in Medulla Oblongata (PMID 24462917)
- 2-(4-morpholinyl)-8-phenyl-4H-1-benzopyran-4-one inhibits the reaction [notoginsenoside R1 inhibits the reaction [[Oxygen co-treated with [Oxygen deficiency co-treated with Glucose deficiency]] results in increased positive regulation of apoptotic DNA fragmentation]], in Cerebral Cortex, Neurons, Cells, Cultured (PMID 24720662)
- 2-(4-morpholinyl)-8-phenyl-4H-1-benzopyran-4-one inhibits the reaction [2-chloro-N(6)cyclopentyladenosine inhibits the reaction [[Oxygen deficiency co-treated with Glucose deficiency] results in increased positive regulation of apoptotic process]], in Astrocytes, Cells, Cultured (PMID 17293559)
- 2-(4-morpholinyl)-8-phenyl-4H-1-benzopyran-4-one inhibits the reaction [Antigen-Antibody Complex inhibits the reaction [[Oxygen deficiency co-treated with Glucose deficiency] results in increased positive regulation of apoptotic process]], in Myocytes, Cardiac, Cell Line (PMID 29702141)
- 2-(4-morpholinyl)-8-phenyl-4H-1-benzopyran-4-one inhibits the reaction [LY 379268 inhibits the reaction [[Oxygen deficiency co-treated with Glucose deficiency] results in increased positive regulation of apoptotic process]], in Astrocytes, Cells, Cultured (PMID 17293559)
- 2-(4-morpholinyl)-8-phenyl-4H-1-benzopyran-4-one inhibits the reaction [salvianolic acid B inhibits the reaction [Arsenic Trioxide affects positive regulation of apoptotic process]], in Myocardium, Myoblasts, Cell Line (PMID 23201927)
- 2-(4-morpholinyl)-8-phenyl-4H-1-benzopyran-4-one results in increased positive regulation of apoptotic process, in Insulin-Secreting Cells, Cell Line, Tumor (PMID 34455488)
- Phosphocreatine inhibits the reaction [2-(4-morpholinyl)-8-phenyl-4H-1-benzopyran-4-one results in increased positive regulation of apoptotic process], in Insulin-Secreting Cells, Cell Line, Tumor (PMID 34455488)
- 2-(4-morpholinyl)-8-phenyl-4H-1-benzopyran-4-one inhibits the reaction [Calcitriol results in increased positive regulation of ATP biosynthetic process], in Granulosa Cells, Cells, Cultured (PMID 30194976)
- 2-(4-morpholinyl)-8-phenyl-4H-1-benzopyran-4-one results in increased positive regulation of autophagy, in Pancreas, Pancreatic Stellate Cells, Cells, Cultured (PMID 30611790)
- 2-(4-morpholinyl)-8-phenyl-4H-1-benzopyran-4-one results in increased positive regulation of collagen biosynthetic process, in Pancreas, Pancreatic Stellate Cells, Cells, Cultured (PMID 30611790)
- 2-(4-morpholinyl)-8-phenyl-4H-1-benzopyran-4-one inhibits the reaction [[Polyribonucleotides results in decreased expression of MIR141 mRNA] inhibits the reaction [Palmitic Acid results in increased positive regulation of intrinsic apoptotic signaling pathway]], in Myocytes, Cardiac, Cell Line (PMID 34897970)
- 2-(4-morpholinyl)-8-phenyl-4H-1-benzopyran-4-one inhibits the reaction [[lead acetate results in increased abundance of Lead] which results in increased positive regulation of neuron death], in Hippocampus, Neurons, Cells, Cultured (PMID 18353414)
- 2-(4-morpholinyl)-8-phenyl-4H-1-benzopyran-4-one inhibits the reaction [Arsenic Trioxide affects positive regulation of NIK/NF-kappaB signaling], in Microglia, Cell Line (PMID 27664319)
- 2-(4-morpholinyl)-8-phenyl-4H-1-benzopyran-4-one inhibits the reaction [[Arsenic Trioxide affects positive regulation of NIK/NF-kappaB signaling] which affects the localization of RELA protein], in Microglia, Cell Line (PMID 27664319)
- 2-(4-morpholinyl)-8-phenyl-4H-1-benzopyran-4-one results in decreased positive regulation of ovarian follicle development, in Ovary (PMID 27888070)
- 2-(4-morpholinyl)-8-phenyl-4H-1-benzopyran-4-one results in decreased positive regulation of phosphatidylinositol 3-kinase signaling, in Hepatic Stellate Cells, Cell Line (PMID 27363783)
- 2-(4-morpholinyl)-8-phenyl-4H-1-benzopyran-4-one inhibits the reaction [trigonelline inhibits the reaction [[Oxygen deficiency co-treated with Glucose deficiency] results in increased positive regulation of reactive oxygen species biosynthetic process]], in Hippocampus, Neurons, Cells, Cultured (PMID 31935362)
- 2-(4-morpholinyl)-8-phenyl-4H-1-benzopyran-4-one inhibits the reaction [notoginsenoside R1 results in increased positive regulation of transcription from RNA polymerase II promoter in response to oxidative stress], in PC12 Cells (PMID 24437944)
- 2-(4-morpholinyl)-8-phenyl-4H-1-benzopyran-4-one inhibits the reaction [sodium bisulfide inhibits the reaction [uranyl acetate results in increased pyroptosis]], in Kidney, Epithelial Cells, Cell Line (PMID 36094782)
- 2-(4-morpholinyl)-8-phenyl-4H-1-benzopyran-4-one inhibits the reaction [ginsenoside Rg2 inhibits the reaction [APP protein modified form results in increased reactive oxygen species biosynthetic process]], in PC12 Cells (PMID 28756148)
- 2-(4-morpholinyl)-8-phenyl-4H-1-benzopyran-4-one inhibits the reaction [Resveratrol inhibits the reaction [[Cadmium Chloride results in increased reactive oxygen species biosynthetic process] which results in increased abundance of Reactive Oxygen Species]], in Hippocampus, Neurons, Cells, Cultured (PMID 31433112)
- 2-(4-morpholinyl)-8-phenyl-4H-1-benzopyran-4-one inhibits the reaction [Resveratrol inhibits the reaction [Glucose results in increased reactive oxygen species biosynthetic process]], in PC12 Cells (PMID 25471227)
- 2-(4-morpholinyl)-8-phenyl-4H-1-benzopyran-4-one promotes the reaction [APP protein modified form results in increased reactive oxygen species biosynthetic process], in PC12 Cells (PMID 28756148)
- 2-(4-morpholinyl)-8-phenyl-4H-1-benzopyran-4-one inhibits the reaction [Glucose results in increased reactive oxygen species metabolic process], in Kidney, Mesangial Cells, Cell Line (PMID 23159718)
- 2-(4-morpholinyl)-8-phenyl-4H-1-benzopyran-4-one inhibits the reaction [gypenoside analog inhibits the reaction [APP protein alternative form results in increased reactive oxygen species metabolic process]], in PC12 Cells (PMID 24726523)
- 2-(4-morpholinyl)-8-phenyl-4H-1-benzopyran-4-one inhibits the reaction [N(6)-cyclopentyladenosine inhibits the reaction [[Hydrogen Peroxide affects reactive oxygen species metabolic process] which results in increased abundance of Reactive Oxygen Species]], in Myoblasts, Cardiac, Cell Line, Intracellular Space (PMID 35901927)
- 2-(4-morpholinyl)-8-phenyl-4H-1-benzopyran-4-one inhibits the reaction [N(6)-cyclopentyladenosine inhibits the reaction [[Hydrogen Peroxide affects reactive oxygen species metabolic process] which results in increased abundance of Reactive Oxygen Species]], in Myoblasts, Cardiac, Cell Line, Mitochondria (PMID 35901927)
- 2-(4-morpholinyl)-8-phenyl-4H-1-benzopyran-4-one inhibits the reaction [Phytoestrogens inhibits the reaction [APP protein alternative form results in increased reactive oxygen species metabolic process]], in PC12 Cells (PMID 24726523)
- 2-(4-morpholinyl)-8-phenyl-4H-1-benzopyran-4-one inhibits the reaction [Mevinphos affects regulation of blood pressure], in Medulla Oblongata (PMID 24462917)
- 2-(4-morpholinyl)-8-phenyl-4H-1-benzopyran-4-one inhibits the reaction [rhodioloside inhibits the reaction [Colistin results in increased release of cytochrome c from mitochondria]], in Schwann Cells, Cell Line, Transformed (PMID 28465020)
- 2-(4-morpholinyl)-8-phenyl-4H-1-benzopyran-4-one inhibits the reaction [morroniside inhibits the reaction [Hydrogen Peroxide results in decreased superoxide dismutase activity]], in Granulosa Cells, Cells, Cultured (PMID 32954801)
- 2-(4-morpholinyl)-8-phenyl-4H-1-benzopyran-4-one inhibits the reaction [naringin results in increased tube formation], in Endothelial Progenitor Cells, Cells, Cultured (PMID 29510123)
- 2-(4-morpholinyl)-8-phenyl-4H-1-benzopyran-4-one inhibits the reaction [Cadmium results in increased vacuole organization], in Kidney Tubules, Proximal, Cell Line (PMID 27658547)
- 2-(4-morpholinyl)-8-phenyl-4H-1-benzopyran-4-one inhibits the reaction [Mercuric Chloride promotes the reaction [Phenylephrine results in increased vasoconstriction]], in Aorta, Thoracic (PMID 31415774)
- 2-(4-morpholinyl)-8-phenyl-4H-1-benzopyran-4-one inhibits the reaction [Phenylephrine results in increased vasoconstriction], in Aorta, Thoracic (PMID 31415774)
- 2-(4-morpholinyl)-8-phenyl-4H-1-benzopyran-4-one inhibits the reaction [Sulfur Dioxide inhibits the reaction [Norepinephrine results in increased vasoconstriction]], in Aorta (PMID 32153200)
- 2-(4-morpholinyl)-8-phenyl-4H-1-benzopyran-4-one inhibits the reaction [amurensin G affects vasodilation], in Aorta, Thoracic (PMID 22982565)
